Left side:
- ethyl (9Z)-hexadecenoate [ethyl palmitoleate]: CHEBI:84934; formula C18H34O2, charge 0; SMILES CCCCCC/C=C\CCCCCCCC(=O)OCC
- H2O [water]: CHEBI:15377; formula H2O, charge 0; SMILES O
Right side:
- (9Z)-hexadecenoate [palmitoleate]: CHEBI:32372; formula C16H29O2, charge -1; SMILES CCCCCC/C=C\CCCCCCCC(=O)[O-]
- ethanol: CHEBI:16236; formula C2H6O, charge 0; SMILES CCO
- H(+) [hydron]: CHEBI:15378; formula H, charge 1; SMILES [H+]
Reaction SMILES (left to right): CCCCCC/C=C\CCCCCCCC(=O)OCC.[H]O[H]>>CCCCCC/C=C\CCCCCCCC(=O)[O-].CCO.[H+]
Status: approved, chemically balanced.

Enzymes curated in Swiss-Prot (1 proteins, 1 organisms):
- Saccharomyces cerevisiae (strain ATCC 204508 / S288c) (Baker's yeast): YJU3, Monoglyceride lipase (P28321; physiological direction left-to-right; experimental; PMID:27036938)

Literature: PMID:27036938

These participants make up RHEA:50144: ethyl (9Z)-hexadecenoate + H2O = (9Z)-hexadecenoate + ethanol + H(+)
Gene Ontology function: GO:0106435 carboxylesterase activity
Specific form of: a fatty acid ethyl ester + H2O = ethanol + a fatty acid + H(+) (RHEA:50148)
